Design of disease network based on mRNA expression analysis and effects of cytokines, chemokines and growth factors described in the literature
Design and validation of a disease network of inflammatory processes in the NSG-UC mouse model. Henrika Jodeleit, et al. J Transl Med. 2017;15:265. PMC5745765, F4

Design of disease network based on mRNA expression analysis and effects of cytokines, chemokines and growth factors described in the literature. Activation of proinflammatory pathway by IL-7

Possible Homo sapiens genes, matched automatically to the figure's text: IFNG, IL33, TSLP, CD1A, TGFB1, HGF
Possible Mus musculus genes, matched automatically to the figure's text: Ifng, Il34, Tslp, Tgfb1, Hgf
